Metalloreductase STEAP3 (gene STEAP3, UniProt Q658P3, HMDBP08258, locus 2q14.2); also called Dudulin-2, Six-transmembrane epithelial antigen of prostate 3, Tumor suppressor-activated pathway protein 6, hTSAP6, hpHyde, pHyde

Organism: Homo sapiens
EC: 1.16.1.-
Location: Endosome membrane; Multi-pass membrane protein
General function: Involved in iron ion binding
Specific function: Endosomal ferrireductase required for efficient transferrin-dependent iron uptake in erythroid cells. Participates in erythroid iron homeostasis by reducing Fe(3+) to Fe(2+). Can also reduce of Cu(2+) to Cu(1+), suggesting that it participates in copper homeostasis. Uses NAD(+) as acceptor. May play a role downstream of p53/TP53 to interface apoptosis and cell cycle progression. Indirectly involved in exosome secretion by facilitating the secretion of proteins such as TCTP
Domains: F420_oxidored (PF03807), Ferric_reduct (PF01794)

Associated metabolites:
Copper; FAD; Heme; Fe2+; NAD

Gene Ontology:
Component: membrane part; intrinsic to membrane; integral to membrane; cell part
Function: ion binding; iron ion binding; electron carrier activity; cation binding; metal ion binding; binding; catalytic activity; transition metal ion binding; nucleoside binding; purine nucleoside binding; adenyl nucleotide binding; oxidoreductase activity; fad or fadh2 binding
Process: metabolic process

References:
PMID 14702039, PMID 15815621, PMID 15489334, PMID 17974005, PMID 15319436, PMID 12606722, PMID 15897894, PMID 10969787, PMID 12866033, PMID 15885357, PMID 16227996, PMID 16651434